MNXR163407: L-homomethionine,[NADPH---hemoprotein reductase]:oxygen oxidoreductase

Reaction: CO2 + an omega-(methylsulfanyl)-(E)-alkanal oxime + 2 [Oxidized NADPH---hemoprotein reductase] + 3 H2O = an L-polyhomomethionine + 2 [Reduced NADPH---hemoprotein reductase] + 2 O2
Not balanced or not checked.
EC numbers: 1.14.14.42 (homomethionine N-monooxygenase)

The same reaction in each source database:
- KEGG R11646 (L-homomethionine,[NADPH---hemoprotein reductase]:oxygen oxidoreductase): L-Polyhomomethionine + 2 [Reduced NADPH---hemoprotein reductase] + 2 Oxygen <=> omega-(Methylthio)-(E)-alkanal oxime + 2 [Oxidized NADPH---hemoprotein reductase] + CO2 + 3 H2O
